Tetronomycin biosynthetic gene cluster (DoBISCUIT) (part 1 of 2)

Organism: Streptomyces sp. NRRL 11266; strain NRRL 11266

Genes, in cluster order
- tmn3 (Tetrn_00010, AB193609 901-2, -): putative LuxR family transcriptional regulator(fragment). 4.1 transcriptional regulator
- tmn4 (Tetrn_00020, AB193609 1056-1523, +): pyridoxamine 5'-phosphate oxidase-like FMN-binding domain protein. 5.2 function unknown
  note: Predicted flavin-nucleotide-binding site is conserved.
  PMID 18404760: Analysis of the tetronomycin gene cluster: insights into the biosynthesis of a polyether tetronate antibiotic. (Chembiochem. , 2008) Curator's comment: Streptomyces sp. NRRL 11266におけるtetronomycin (TMN) gene clusterに関する文献。 tmn4(155 aa): pyridoxamine 5'-phosphate oxidase related, FMN-binding protein tmn4についてはTable 1.以外で特に触れられていないが、本ORFより左側の領域はTMN生合成には関与しないと考えられているとの記載がある。 Family/Domain FD IPR011576 Curator's comment: [IPR011576] Pyridoxamine 5'-phosphate oxidase-like, FMN-binding domain (Domain) function; pyridoxamine-phosphate oxidase activity, FMN binding
- tmn5 (Tetrn_00030, AB193609 2518-5250, +): putative LuxR family transcriptional regulator. 4.1 transcriptional regulator
  PMID 18404760: Analysis of the tetronomycin gene cluster: insights into the biosynthesis of a polyether tetronate antibiotic. (Chembiochem. , 2008) Curator's comment: Streptomyces sp. NRRL 11266におけるtetronomycin (TMN) gene clusterに関する文献。 tmn5(910 aa): LuxR-family transcriptional regulator tmn5の不活化変異株ではTMN生産が消失することが示されている。 Related Reference ACC Q9S0N8 NITE Aver_00010 PmId PMID 10449723: Organization of the biosynthetic gene cluster for the polyketide anthelmintic macrolide avermectin in Streptomyces avermitilis. (Proc Natl Acad Sci U S A. , 1999) PMID 19148632: Characterization of a regulatory gene, aveR, for the biosynthesis of avermectin in Streptomyces avermitilis. (Appl Microbiol Biotechnol. , 2009) PMID 20012992: The pathway-specific regulator AveR from Streptomyces avermitilis positively regulates avermectin production while it negatively affects oligomycin biosynthesis. (Mol Genet Genomics. , 2010) Curator's comment: Blast 8th, id35%, 1e-102 Streptomyces avermitilis_aveR LuxR-family transcriptional regulator avermectinにはpositiveに、oligomycinにはnegativeに作用するregulator. -- [PMID:10449723](1999) avermectin生合成gene clusterの報告。 AveR: positive regulator aveR mutantsの表現型、DNA segmentsを導入することによるその相補特性、helix-turn-helix motifを持つタンパクへの配列類似から、AveRがpotential regulatory functionを持つことが示される。 --- [PMID: 19148632](2009)abstract aveR 不活化mutantは、avermectin中間体をいかなるavermectin派生体にも変換できない。よってAveRは、avermectinの生合成遺伝子と修飾遺伝子の両方の発現を調節するpositive regulatorであることが示唆された。 また、多量のaveRはavermectinの完全な損失をもたらすことから、a
- tmn6 (Tetrn_00040, AB193609 5425-6216, +): putative type II thioesterase. type II thioesterase; 1.4 Other
  PMID 18404760: Analysis of the tetronomycin gene cluster: insights into the biosynthesis of a polyether tetronate antibiotic. (Chembiochem. , 2008) Curator's comment: Streptomyces sp. NRRL 11266におけるtetronomycin (TMN) gene clusterに関する文献。 tmn6(263 aa): type II thioesterase tmn6の不活化変異株ではTMN生産が野生株の2-3%に低下することが示されている。 Related Reference ACC Q7BUF9 NITE Rifam_00540 PmId PMID 19103602: Structure and functional analysis of RifR, the type II thioesterase from the rifamycin biosynthetic pathway. (J Biol Chem. , 2009) Curator's comment: Blast 11th, id52%, 2e-62 Amycolatopsis mediterranei_rifR RifR [Rifam_00540]type II thioesterase RifRは、acyl-CoAsよりもacyl carrier domainのphosphopantetheinyl armからのacyl unitsを加水分解する(Steady-state kinetics)。 helical lidの運動が、RifR active siteへの基質のアクセスを調節する(立体構造解析)。 RifRがCoA基質よりACP基質への反応を好むことは、type II thioesteraseがcarrier domainsから異常unitsを除くようなhousekeeping functionsをすると考えられていることに一致する。 ACC Q6W5Q5 NITE FR008_00110 PmId PMID 18836004: Selective removal of aberrant extender units by a type II thioesterase for efficient FR-008/candicidin biosynthesis in Streptomyces sp. strain FR-008. (Appl Environ Microbiol. , 2008) Curator's comment: Blast 38th, id48%, 6e-56 Streptomyces sp. FR-008_fscTE FscTE [FR008_00110]type II thioesterase fscTEはputative type II thioesterase (TEII)をコードする。 fscTE deletionでFR-008/candicidin産生は約90%減。 FscTEは成熟伸長したpolyketideの放出を代償することができなかった。 FscTE and TylOのHydrolytic activitiesは、 propionyl-S-N-acetylcysteamine > methylmalonyl-S-N-acetylcysteamine acet
- tmn7a (Tetrn_00050, AB193609 6245-6472, +): acyl carrier protein. glyceroyl-CoA; 2.1 modification addition of extender units
  PMID 18404760: Analysis of the tetronomycin gene cluster: insights into the biosynthesis of a polyether tetronate antibiotic. (Chembiochem. , 2008) PMID 18046685: Glyceryl-S-acyl carrier protein as an intermediate in the biosynthesis of tetronate antibiotics. (Chembiochem. , 2008) Curator's comment: [PMID: 18404760](2008) Streptomyces sp. NRRL 11266におけるtetronomycin (TMN) gene clusterに関する文献。 tmn7a(75 aa): acyl-carrier protein tmn7a自体の機能実験は行われていないが、相同性よりacyl-carrier proteinであると予測している。 --- [PMID: 18046685](2008) 上記と同じグループのtetronate生合成に関する報告。 珍しいtetronate ringのあるtetronomycin, chlorothricinの生合成clusterにはFkbH-like proteinが含まれる。そのtetronate生合成経路を明らかにするため、FkbH-like proteinとACPをHis-tag付きで精製し、これを用いてglyceryl-S-ACPの形成を質量分析で検出している。 使用されているのは、 ・tetronomycin clusterのTmn16 and Tmn7a ・chlorothricin clusterのChlD2 ・concanamycin clusterのCon4* and Con2* FkbH-like protein Tmn16は、D-1,3-bisphosphoglycerateからACPであるTmn7a or ChlD2へ効率的にglyceryl部分を移動し、glyceryl-S-ACPを形成した。よってglyceryl-S-ACPはtetronate生合成の中間体であると考えられる。 また、Tmn16 and Tmn7aは知られた伸長unit(methoxymalonyl-ACP)生合成経路由来のconcanamycin genes Con4* and Con2*とは反応しなかった。 Related Reference ACC Q0R4L7 NITE Chth_00370 PmId PMID 18586939: Cloning and characterization of the tetrocarcin A gene cluster from Micromonospora chalcea NRRL 11289 reveals a highly conserved strategy for tetronate biosynthesis in spirotetronate antibiotics. (J Bacteriol. , 2008) Curator's comment: <ChlD2, Streptomyces antibioticus, BLAST 6; id=56%> Micromonospora chalceaにおけるtetrocarcin A gene
- tmn7 (Tetrn_00060, AB193609 6469-7347, +): putative acyltransferase. glyceroyl-CoA; 2.1 modification addition of extender units
  PMID 18404760: Analysis of the tetronomycin gene cluster: insights into the biosynthesis of a polyether tetronate antibiotic. (Chembiochem. , 2008) Curator's comment: Streptomyces sp. NRRL 11266におけるtetronomycin (TMN) gene clusterに関する文献。 tmn7(292 aa): pyruvate/2-oxoacid dehydrogenases tmn7の不活化変異株ではTMN生産が消失することが示され、相同性より機能を予測している。 Related Reference ACC Q0R4L6 NITE Chth_00380 PmId PMID 16793515: Genetic characterization of the chlorothricin gene cluster as a model for spirotetronate antibiotic biosynthesis. (Chem Biol. , 2006) Curator's comment: Blast 7th, id61%, 1e-71 Streptomyces antibioticus ChlD3 [Chth_00380]putative acyltransferase chlorothricin(CHL) gene clusterに関する文献。 chlD3(271 aa): pyruvate/2-oxoglutarate dehydrogenase/dehydratase chlD3変異株ではCHL生産が消失すること、chlD3遺伝子を相補することでCHL生産が回復することを確認しており、chlD3はCHL生産に必須であることを示している。また、相同性より2,3-dehydratationを行いenoylpyruvoyl-S-ACPを生じるputative dehydrataseであるとしている。 ACC B5L6L6 PmId PMID 18586939: Cloning and characterization of the tetrocarcin A gene cluster from Micromonospora chalcea NRRL 11289 reveals a highly conserved strategy for tetronate biosynthesis in spirotetronate antibiotics. (J Bacteriol. , 2008) Curator's comment: Blast 8th, id58%, 3e-64, N末部分hit Micromonospora chalcea 2-oxoacid dehydrogenase/acyltransferase このentryはtcaD3に相当。 tcaD1-D4はtetronate部分の形成にユニークな遺伝子セットであると提唱される。 chlD3不活化株、chlD4不活化株は、tcaD3によって相補され、chlorothricin(CHL)産生を回復する。 Kijanimicin生合成に関する論文での提唱(配列解析)から、TcaD3のN末部分はglyceroyl-TcaD2(ACP)からCoAへglyceroyl基を移し、glyceroyl-CoAを
- tmnAI tmnA1 (Tetrn_00070, AB193609 22142-7524, -): polyketide synthase. 1.1 PKS
  note: loading module (KS-Q, AT-A, and ACP); module 1 (KS, AT-A, DH, KR, and ACP); module 2 (KS, AT-A, DH, ER, KR, and ACP)
  modules and substrates: 0 malonyl-CoA; 1 malonyl-CoA; 2 malonyl-CoA
  domain order (lower case is inactive): KSQ - AT - ACP - KS - AT - DH - KR - ACP - KS - AT - DH - ER - KR - ACP
  PMID 18404760: Analysis of the tetronomycin gene cluster: insights into the biosynthesis of a polyether tetronate antibiotic. (Chembiochem. , 2008) Curator's comment: Streptomyces sp. NRRL 11266におけるtetronomycin (TMN) gene clusterに関する文献。 tmnA1(4,872 aa): PKS loading module (KS-Q, ATa, ACP); module 1 (KS, ATa, DH, KR, ACP); module 2 (KS, ATa, DH, ER, KR, ACP) tetronomycin (TMN) を合成するPKSをコードする。 Table 1.以外で特に記載は無い。
- tmn10 (Tetrn_00080, AB193609 22932-22261, -): hypothetical protein. 5.4 hypothetical protein
  note: 43% identity with alkaline phosphatase (protein_id: BAD41126.1)
  PMID 18404760: Analysis of the tetronomycin gene cluster: insights into the biosynthesis of a polyether tetronate antibiotic. (Chembiochem. , 2008) Curator's comment: Streptomyces sp. NRRL 11266におけるtetronomycin (TMN) gene clusterに関する文献。 tmn10(223 aa): DedA-family membrane-associated protein tmn10についての機能実験等は無し。また、Table 1. 以外では特に記載も無し。 相同性より機能名を付けている模様。
- tmn8 (Tetrn_00090, AB193609 23602-23030, -): hypothetical protein. 5.4 hypothetical protein
  PMID 18404760: Analysis of the tetronomycin gene cluster: insights into the biosynthesis of a polyether tetronate antibiotic. (Chembiochem. , 2008) Curator's comment: Streptomyces sp. NRRL 11266におけるtetronomycin (TMN) gene clusterに関する文献。 tmn8(190 aa): putative ribosomal protein L15P tmn8自体の機能実験は行われていないが、Table 1. では相同性よりputative ribosomal protein L15Pとしている模様。本文中ではunknown functionと記載されている。
- tmn9 (Tetrn_00100, AB193609 25254-23752, -): putative oxidoreductase. 3.3 modification reduction
  PMID 18404760: Analysis of the tetronomycin gene cluster: insights into the biosynthesis of a polyether tetronate antibiotic. (Chembiochem. , 2008) Curator's comment: Streptomyces sp. NRRL 11266におけるtetronomycin (TMN) gene clusterに関する文献。 tmn9(500 aa): FAD-dependent oxygenase tmn9の不活化変異株ではTMN生産が消失することが示されている。 また、相同性よりflavin-linked oxygenaseと予測している。 Related Reference ACC Q58PK7 PmId PMID 16148009: Ablation of the otcC gene encoding a post-polyketide hydroxylase from the oxytetracyline biosynthetic pathway in Streptomyces rimosus results in novel polyketides with altered chain length. (J Biol Chem. , 2005) Curator's comment: <Anhydrotetracycline oxygenase (otcC), Streptomyces rimosus, BLAST 12; id=36%> otcC遺伝子がpolyketide backboneの生合成後、anthracycline structureのC-6位をhydroxyl化するanhydrotetracycline oxygenaseをエンコードしていること、また、otcC破壊株では新規のC-17 polyketideが生じることから、otcC遺伝子産物が無いことによりOxytetracycline (OTC)の“minimal”polyketide synthaseに影響を及ぼすことが示されている。
- tmnAVI (Tetrn_00110, AB193609 30048-25324, -): polyketide synthase. 1.1 PKS
  note: module 12 (KS, AT-A, and ACP)
  modules and substrates: 12 malonyl-CoA
  domain order (lower case is inactive): KS - AT - kr - ACP
  PMID 18404760: Analysis of the tetronomycin gene cluster: insights into the biosynthesis of a polyether tetronate antibiotic. (Chembiochem. , 2008) Curator's comment: Streptomyces sp. NRRL 11266におけるtetronomycin (TMN) gene clusterに関する文献。 tmnAVI(1,574 aa): PKS: module 12 (KS, ATa, ACP) tetronomycin (TMN) を合成するPKSをコードする。 module 12のKR domainは必須とされている活性残基が保存されていないためinactiveである。
- tmnB (Tetrn_00120, AB193609 30591-30166, -): putative epoxide hydrolase/cyclase. furan ring; 3.4 other modification
  note: homologue of MonBII and MonBI proteins of polyether monensin biosynthetic cluster and NanI protein of polyether nanchangmycin biosynthetic cluster
  PMID 18404760: Analysis of the tetronomycin gene cluster: insights into the biosynthesis of a polyether tetronate antibiotic. (Chembiochem. , 2008) Curator's comment: Streptomyces sp. NRRL 11266におけるtetronomycin (TMN) gene clusterに関する文献。 tmnB(141 aa): epoxide hydrolase tmnB自体の機能実験は行われていないが、相同性よりring-opening epoxide hydrolaseであると予測している。 TmnC and TmnBがTMNのtetrahydrofuran ringを生じる位置特異的、立体特異的なoxidative cyclizationを支配しそうである。 Related Reference ACC Q846W8 NITE Monen_00230 PmId PMID 12940979: Analysis of the biosynthetic gene cluster for the polyether antibiotic monensin in Streptomyces cinnamonensis and evidence for the role of monB and monC genes in oxidative cyclization. (Mol Microbiol. , 2003) PMID 16632258: Evidence for the role of the monB genes in polyether ring formation during monensin biosynthesis. (Chem Biol. , 2006) Curator's comment: <Probable monensin biosynthesis isomerase(monBII), Streptomyces cinnamonensis, BLAST 9; id=35%> --- [PMID: 12940979](2003) monensin生合成 gene clusterの解析論文。 MonBII: Isomerase MonBI and MonBII のN末は、3-ketosteroid isomerasesに低いが明らかな類似を示す。 MonBI and MonBII 同士はid48%(今回の結果では33%)。 AB-delta-BII (monBII deletion strain)は細胞内にも細胞外にもmonensinなし。 AB-delta-BII はcloned monBII geneによって相補され、monensin A and B産生を回復する。 --- [PMID: 16632258](2006) monBI and/or monBII genesの削除は、monensins A and Bの代わりにC-3-O-demethylmonensinsと多くのminor components(C-9-epi-monensin Aを含む)のmixtureを産生する株をもたらす。これら全てのminor componentsは、酸の処理によってmonensinsに効率的に変換された。 MonBI- and MonBII-欠損mutantsの産物のパター
- tmn12 (Tetrn_00130, AB193609 30800-31702, +): putative O-methyltransferase. C-25; 3.2 modification methylation; EC 2.1.1.-
  PMID 18404760: Analysis of the tetronomycin gene cluster: insights into the biosynthesis of a polyether tetronate antibiotic. (Chembiochem. , 2008) Curator's comment: Streptomyces sp. NRRL 11266におけるtetronomycin (TMN) gene clusterに関する文献。 tmn12(300 aa): methyltransferase tmn12についての機能実験等は無し。相同性より機能名を付けている模様。TMN生合成の最終段階で、C-25 hydroxyl groupにメチル基を転移させる機能が予想されている。 Related Reference ACC Q54095 PmId PMID 1840640: Cloning and sequence analysis of genes involved in erythromycin biosynthesis in Saccharopolyspora erythraea: sequence similarities between EryG and a family of S-adenosylmethionine-dependent methyltransferases. (Mol Gen Genet. , 1991) PMID 2185226: Mutation and cloning of eryG, the structural gene for erythromycin O-methyltransferase from Saccharopolyspora erythraea, and expression of eryG in Escherichia coli. (J Bacteriol. , 1990) Curator's comment: Blast 5th, id42%, 1e-61 Saccharopolyspora erythraea Methlase [PMID: 1840640](1991) erythromycin生合成で最終stepを触媒すると既に知られているEryGを含む4ORFsの配列解析。 [PMID:2185226](1990) EryGはerythromycin biosynthetic pathwayでの3"-O-methylationを触媒する。 Family/Domain FD IPR013216 Curator's comment: [IPR013216] Methyltransferase type 11 (Domain) Function GO:0008168 methyltransferase activity
- tmnAII (Tetrn_00140, AB193609 31918-36894, +): polyketide synthase. 1.1 PKS
  note: module 3 (KS, AT-A, KR, and ACP)
  modules and substrates: 3 malonyl-CoA; not conserved HAFHS
  domain order (lower case is inactive): KS - AT - KR - ACP
  PMID 18404760: Analysis of the tetronomycin gene cluster: insights into the biosynthesis of a polyether tetronate antibiotic. (Chembiochem. , 2008) Curator's comment: Streptomyces sp. NRRL 11266におけるtetronomycin (TMN) gene clusterに関する文献。 tmnAII(1,658 aa): PKS: module 3 (KS, ATa, KR, ACP) tetronomycin (TMN) を合成するPKSをコードする。 methylmalonyl-CoAに特異的な配列を持つが、基質はmalonyl-CoAであるとの記述がある。Fig. 3に示されている系統樹では、malonyl-CoAのbootからもmethylmalonyl-CoAのbootからも外れて位置している。
- tmnAIII (Tetrn_00150, AB193609 36935-47161, +): polyketide synthase. 1.1 PKS
  note: module 4 (KS, AT-A, DH, KR, and ACP); module 5 (KS, AT-A, KR, and ACP)
  modules and substrates: 4 malonyl-CoA; 5 malonyl-CoA
  domain order (lower case is inactive): KS - AT - DH - KR - ACP - KS - AT - KR - ACP
  PMID 18404760: Analysis of the tetronomycin gene cluster: insights into the biosynthesis of a polyether tetronate antibiotic. (Chembiochem. , 2008) Curator's comment: Streptomyces sp. NRRL 11266におけるtetronomycin (TMN) gene clusterに関する文献。 tmnAIII(3,408 aa): PKS: module 4 (KS, ATa, DH, KR, ACP); module 5 (KS, ATa, KR, ACP) tetronomycin (TMN) を合成するPKSをコードする。
- tmnAIV (Tetrn_00160, AB193609 47265-64238, +): polyketide synthase. 1.1 PKS
  note: module 6 (KS, AT-P, DH, ER, KR, and ACP); module 7 (KS, AT-P, DH, KR, and ACP); module 8 (KS, AT-A, DH, KR, and ACP)
  modules and substrates: 6 methylmalonyl-CoA; 7 methylmalonyl-CoA; 8 malonyl-CoA
  domain order (lower case is inactive): KS - AT - DH - ER - KR - ACP - KS - AT - DH - KR - ACP - KS - AT - DH - KR - ACP
  PMID 18404760: Analysis of the tetronomycin gene cluster: insights into the biosynthesis of a polyether tetronate antibiotic. (Chembiochem. , 2008) Curator's comment: Streptomyces sp. NRRL 11266におけるtetronomycin (TMN) gene clusterに関する文献。 tmnAIV(5,657 aa): PKS: module 6 (KS, ATp, DH, ER, KR, ACP); module 7 (KS, ATp, DH, KR, ACP); module 8 (KS, ATa, DH, KR, ACP) tetronomycin (TMN) を合成するPKSをコードする。